Influenza infection rewires energy metabolism and induces browning features in adipose cells and tissues
Influenza infection rewires energy metabolism and induces browning features in adipose cells and tissues. Asma Ayari, et al. Commun Biol. 2020;3:237. PMC7224208, F8

a Transcriptome analysis of the subcutaneous (SCAT) and the visceral (EWAT) adipose tissues from mock-treated and IAV-infected mice revealed activation of the STAT1-dependent-IFN-mediated signaling pathway and the concomitant inhibition of the cholesterol biosynthesis pathways in both SCAT and EWAT. IAV infection was associated with rewired energy metabolism only in the SCAT, as reflected by activation of the sirtuin signaling pathway and inhibition of glycolysis, OXPHOS, and TCA cycle. This was associated with a white-to-brown phenotypic change of the SCAT. b In vitro IAV infection of preadipocytes and adipocytes led to activation of the IFN signaling pathways in both cell types. In preadipocytes only, IAV infection rewired cell metabolism through activation of the SGOC metabolic pathway. This was associated with the induction of a brown-like/beige genetic program in preadipocytes. OXPHOS = oxidative phosphorylation, ETC = electron transport chain, SGOC metabolism = serine-glycine-one-carbon metabolism. Activated and inhibited pathways are indicated in red and blue, respectively. Top upstream regulators are indicated in brackets.

Automatic matches of the figure's words to Homo sapiens gene names (unchecked): IFNG, STAT1, IRF7, SCAP, SREBF2, UCP1, MYC, ATF4, IRF3
